# Ku70:Ku80 complex
Organism: Rattus norvegicus
Complex Portal accession: CPX-2048
Also called: Ku70:Ku86 complex; G22P1:XRCC5 complex; Ku complex
Assembly: Heterodimer

Single-stranded DNA-dependent 3-prime to 5-prime ATP-dependent helicase complex which binds preferentially to fork-like ends of double-stranded DNA in a cell cycle-dependent manner. Also has 5-prime-deoxyribose-5-phosphate lyase activity, nicking DNA 3-prime of an abasic site by a mechanism involving a Schiff base covalent intermediate with the a basic site. However, its main function appears to be the recruitment of several factors with enzymatic activities to DNA double stranded breaks (DSBs). Required for DNA double stranded break repair, chromosome maintenance, transcription regulation, V(D)J recombination, and activating DNA-PK.

Properties: Forms a dyad-symmetrical molecule with a preformed ring that encircles duplex DNA. The binding site can cradle two full turns of DNA while encircling only the central 3-4 base pairs. A broken DNA end is able to thread through the channel formed by the complex, whilst unbroken DNA cannot bind in this manner, ensuring exquisitely specific DSB recognition.

Gene Ontology: double-strand break repair via nonhomologous end joining (GO:0006303); recombinational repair (GO:0000725); ATP binding (GO:0005524); DNA helicase activity (GO:0003678); double-stranded DNA binding (GO:0003690); 5'-deoxyribose-5-phosphate lyase activity (GO:0051575); Ku70:Ku80 complex (GO:0043564)

Components:
Xrcc6 (UniProt Q6AZ64), 1 copy
Xrcc5 (UniProt Q6P7P8), 1 copy

EC: 3.6.4, 4.2.99
Evidence: biological system reconstruction evidence based on orthology evidence used in manual assertion (ECO:0005544)
References: PMID 12518983